Solasonine Induces Apoptosis and Inhibits Proliferation of Bladder Cancer Cells by Suppressing NRP1 Expression
Solasonine Induces Apoptosis and Inhibits Proliferation of Bladder Cancer Cells by Suppressing NRP1 Expression. Yang Dong, et al. J Oncol. 2022;2022:7261486. PMC8906937, F6

Solasonine-NRP1 pathway constructed in this study. The hypothetical solasonine-NRP1 interactions with subsequent inhibition of downstream pathways.

Automatic matches of the figure's words to Homo sapiens gene names (unchecked): EGF, EGFR, VEGFA, MTOR
